1,2-diphenoxyethane
Xenopus laevis, Comparative Toxicogenomics Database, MeSH C585359

1,2-diphenoxyethane binds to protein:
- AR, PGR (PMID 29205417)

Effects on cell and tissue processes:
- 1,2-diphenoxyethane inhibits the reaction [Androstenedione results in increased oocyte maturation], in Oocytes (PMID 29205417)
- 1,2-diphenoxyethane inhibits the reaction [Progesterone results in increased oocyte maturation], in Oocytes (PMID 29205417)
